# Mitochondrial 10-formyltetrahydrofolate dehydrogenase (gene ALDH1L2, UniProt Q3SY69, HMDBP07268, locus 12q23.3); also called Aldehyde dehydrogenase family 1 member L2, Mitochondrial 10-FTHFDH, mtFDH

Organism: Homo sapiens
Type: enzyme
EC: 1.5.1.6
General function: Involved in formyltetrahydrofolate dehydrogenase activity
Domains: PP-binding (PF00550), Aldedh (PF00171), Formyl_trans_N (PF00551), Formyl_trans_C (PF02911)

## Reactions
reaction R00941 (experimental data)

## Associated metabolites
NADP; NADPH; Pantetheine 4'-phosphate; 10-Formyltetrahydrofolate; Water; Tetrahydrofolic acid; Carbon dioxide; Hydrogen Ion

## Pathways
One carbon pool by folate (map00670)

## Gene Ontology
Biological process: one-carbon metabolic process; methylation; 10-formyltetrahydrofolate catabolic process; biosynthetic process
Cellular component: mitochondrion
Component: cytoplasm; intracellular part; cell part
Function: catalytic activity; formyltetrahydrofolate dehydrogenase activity; hydroxymethyl-, formyl- and related transferase activity; glycine hydroxymethyltransferase activity; oxidoreductase activity, acting on the ch-nh group of donors, nad or nadp as acceptor; binding; oxidoreductase activity, acting on the ch-nh group of donors; methyltransferase activity; transferase activity, transferring one-carbon groups; carboxylic acid binding; transferase activity; cofactor binding; amino acid binding; acyl carrier activity; phosphopantetheine binding; substrate-specific transporter activity; transporter activity; oxidoreductase activity
Molecular function: hydroxymethyl-, formyl- and related transferase activity; methyltransferase activity; oxidoreductase activity, acting on the aldehyde or oxo group of donors, NAD or NADP as acceptor; formyltetrahydrofolate dehydrogenase activity
Process: 10-formyltetrahydrofolate catabolic process; biosynthetic process; 10-formyltetrahydrofolate metabolic process; cellular metabolic process; oxidation reduction; metabolic process; one-carbon metabolic process; tetrahydrofolate metabolic process; folic acid and derivative metabolic process; cellular aromatic compound metabolic process

## References
PMID 14702039, PMID 15489334, PMID 19608861, PMID 17974005